Regulator: BCOR (BCL6 corepressor)
Species: Homo sapiens
Database: CollecTRI2
Regulator class: transcription cofactor
Content: signed links from curated resources and from text mining of abstracts (ExTRI2); counts in brackets are statements of an increase or a decrease

Activated targets (6):
- PDGFA (platelet derived growth factor subunit A): ExTRI2; PMID 9164644
- FGF18 (fibroblast growth factor 18): ExTRI2; PMID 9164644
- NTRK3 (neurotrophic receptor tyrosine kinase 3): ExTRI2 (3 up, 0 down); PMID 32034283
- EYA1 (EYA transcriptional coactivator and phosphatase 1): ExTRI2; PMID 32954361
- RNF2 (ring finger protein 2): ExTRI2; PMID 26847029
- PDGFRA (platelet derived growth factor receptor alpha): ExTRI2; PMID 9164644

Repressed targets (28):
- DLL4 (delta like canonical Notch ligand 4): ExTRI2; PMID 27880939
- MYC (MYC proto-oncogene, bHLH transcription factor): ExTRI2 (0 up, 2 down); PMID 28827447, 35882439, 32954361
- HOXA5 (homeobox A5): SIGNOR (0 up, 3 down); PMID 26847029
- IGFBP2 (insulin like growth factor binding protein 2): ExTRI2; PMID 28859160
- EOMES (eomesodermin): ExTRI2; PMID 26221038
- MLLT3 (MLLT3 super elongation complex subunit): ExTRI2; PMID 16943429
- IL2 (interleukin 2): ExTRI2 (0 up, 2 down); PMID 33468080
- OTX2 (orthodenticle homeobox 2): ExTRI2 (0 up, 2 down); PMID 36070393
- GLI2 (GLI family zinc finger 2): ExTRI2; PMID 25490446
- NANOG (Nanog homeobox): ExTRI2; PMID 23872478, 18795143
- HOXA7 (homeobox A7): SIGNOR (0 up, 3 down); PMID 26847029
- HOXA9 (homeobox A9): SIGNOR (0 up, 3 down); PMID 26847029
- CEBPA (CCAAT enhancer binding protein alpha): ExTRI2; PMID 26221038
- SOX2 (SRY-box transcription factor 2): ExTRI2; PMID 23872478
- CRX (cone-rod homeobox): ExTRI2; PMID 36070393
- BCL6 (BCL6 transcription repressor): ExTRI2 (0 up, 5 down); PMID 10898795, 33468080, 32542405, 28929458, 17379597
- GLI1 (GLI family zinc finger 1): ExTRI2, IntAct; PMID 25490446
- IL9R (interleukin 9 receptor): ExTRI2; PMID 34957890
- RUNX2 (RUNX family transcription factor 2): ExTRI2; PMID 31053612
- LEF1 (lymphoid enhancer binding factor 1): ExTRI2 (0 up, 2 down); PMID 31053612, 34957890
- HES1 (hes family bHLH transcription factor 1): ExTRI2; PMID 27880939
- PRDM1 (PR/SET domain 1): ExTRI2; PMID 33731128
- ZFPM2 (zinc finger protein, FOG family member 2): ExTRI2; PMID 35957990
- IGFBP5 (insulin like growth factor binding protein 5): ExTRI2; PMID 28962660
- GATA6 (GATA binding protein 6): ExTRI2; PMID 24046324
- DUSP4 (dual specificity phosphatase 4): ExTRI2; PMID 31053612
- CDKN1A (cyclin dependent kinase inhibitor 1A): ExTRI2; PMID 22253232
- HEY1 (hes related family bHLH transcription factor with YRPW motif 1): ExTRI2; PMID 27880939

Targets with no sign in the literature, given a negative sign by the database's default rules (7):
- POU5F1 (POU class 5 homeobox 1): ExTRI2; PMID 18795143
- ARID3A (AT-rich interaction domain 3A): IntAct; PMID 27505670
- KDR (kinase insert domain receptor): ExTRI2; PMID 18795143
- BMP4 (bone morphogenetic protein 4): ExTRI2; PMID 18795143
- BMI1 (BMI1 proto-oncogene, polycomb ring finger): IntAct; PMID 27505670
- FGF5 (fibroblast growth factor 5): ExTRI2; PMID 18795143
- IRF4 (interferon regulatory factor 4): IntAct; PMID 27505670
